6,7-dimethyl-2-(2E)-3-(1-methyl-2-phenyl-1H-pyrrolo(2,3-b)pyridin-3-yl-prop-2-enoyl)-1,2,3,4-tetrahydroisoquinoline hydrochloride
organism not stated, Comparative Toxicogenomics Database, MeSH C508504

6,7-dimethyl-2-(2E)-3-(1-methyl-2-phenyl-1H-pyrrolo(2,3-b)pyridin-3-yl-prop-2-enoyl)-1,2,3,4-tetrahydroisoquinoline hydrochloride results in decreased activity of protein:
- SMAD3 (PMID 21520325)

Interactions in context:
- [6,7-dimethyl-2-(2E)-3-(1-methyl-2-phenyl-1H-pyrrolo(2,3-b)pyridin-3-yl-prop-2-enoyl)-1,2,3,4-tetrahydroisoquinoline hydrochloride results in decreased activity of SMAD3 protein] inhibits the reaction [EGF protein results in increased chemical synthesis of Hyaluronic Acid] (PMID 21520325)
- [6,7-dimethyl-2-(2E)-3-(1-methyl-2-phenyl-1H-pyrrolo(2,3-b)pyridin-3-yl-prop-2-enoyl)-1,2,3,4-tetrahydroisoquinoline hydrochloride results in decreased activity of SMAD3 protein] which results in decreased susceptibility to EGF protein (PMID 21520325)
- [6,7-dimethyl-2-(2E)-3-(1-methyl-2-phenyl-1H-pyrrolo(2,3-b)pyridin-3-yl-prop-2-enoyl)-1,2,3,4-tetrahydroisoquinoline hydrochloride results in decreased activity of SMAD3 protein] which results in increased susceptibility to EGF protein (PMID 21520325)
